Subunit: TRGC1
Organism: Homo sapiens

Complexes listed under this subunit:
- TRGC1, Q6PJ56 [PDB; PDB:4lfh]
- TRDC x2, TRGC1 x2 [PDB; PDB:8jbv]